Pentose phosphate pathway in Papiliotrema laurentii
Subsystem of papla-GEM, a genome-scale metabolic model of Papiliotrema laurentii. It holds 18 reactions and 14 genes.

1. 6-phosphogluconolactonase (r_0091), EC 3.1.1.31
   6-O-phosphono-D-glucono-1,5-lactone + H2O => 6-phospho-D-gluconate + H+  (cytoplasm)
   Genes: PAPLA_00199 or PAPLA_03078
   Rhea 12556; KEGG R02035; MetaNetX MNXR102539

2. phosphogluconate dehydrogenase (r_0889), EC 1.1.1.44
   6-phospho-D-gluconate + NADP(+) => CO2 + D-ribulose 5-phosphate + NADPH  (cytoplasm)
   Genes: PAPLA_02151
   Rhea 10116; KEGG R01528; MetaNetX MNXR100389

3. ribose-5-phosphate isomerase (r_0982), EC 5.3.1.6
   D-ribulose 5-phosphate <=> ribose-5-phosphate  (cytoplasm)
   Genes: PAPLA_02672
   KEGG R01056; MetaNetX MNXR104084;MNXR106809

4. phosphoribosylpyrophosphate synthetase (r_0916), EC 2.7.6.1
   ATP + ribose-5-phosphate => AMP + H+ + PRPP  (cytoplasm)
   Genes: PAPLA_00298 or PAPLA_00871
   KEGG R01049; MetaNetX MNXR103215;MNXR106802

5. transketolase 1 (r_1049), EC 2.2.1.1
   D-xylulose 5-phosphate + ribose-5-phosphate <=> glyceraldehyde 3-phosphate + sedoheptulose 7-phosphate  (cytoplasm)
   Genes: PAPLA_01204 or PAPLA_02392 or PAPLA_05246
   KEGG R01641; MetaNetX MNXR104868;MNXR107105

6. fructose-bisphosphate aldolase (r_0450), EC 4.1.2.13
   D-fructose 1,6-bisphosphate <=> dihydroxyacetone phosphate + glyceraldehyde 3-phosphate  (cytoplasm)
   Genes: PAPLA_03603
   Rhea 14729; KEGG R01068; MetaNetX MNXR99459;MNXR124532

7. D-fructose 1-phosphate D-glyceraldehyde-3-phosphate-lyase (r_0322), EC 4.1.2.13
   D-fructose 1-phosphate <=> D-glyceraldehyde + dihydroxyacetone phosphate  (cytoplasm)
   Genes: PAPLA_03603
   Rhea 30851; KEGG R02568; MetaNetX MNXR99460

8. sedoheptulose 1,7-bisphosphate D-glyceraldehyde-3-phosphate-lyase (r_0990), EC 4.1.2.13
   sedoheptulose 1,7-bisphosphate <=> D-erythrose 4-phosphate + dihydroxyacetone phosphate  (cytoplasm)
   Genes: PAPLA_03603
   Rhea 30167; KEGG R01829; MetaNetX MNXR99461

9. transaldolase (r_1048), EC 2.2.1.2
   glyceraldehyde 3-phosphate + sedoheptulose 7-phosphate <=> D-erythrose 4-phosphate + D-fructose 6-phosphate  (cytoplasm)
   Genes: PAPLA_02567
   Rhea 17053; KEGG R01827; MetaNetX MNXR104715

10. transketolase 2 (r_1050), EC 2.2.1.1
   D-erythrose 4-phosphate + D-xylulose 5-phosphate <=> D-fructose 6-phosphate + glyceraldehyde 3-phosphate  (cytoplasm)
   Genes: PAPLA_01204 or PAPLA_02392 or PAPLA_05246
   Rhea 27626; KEGG R01830; MetaNetX MNXR104869

11. glucose-6-phosphate isomerase (r_0467), EC 5.3.1.9
   D-glucose 6-phosphate <=> D-fructose 6-phosphate  (cytoplasm)
   Genes: PAPLA_03864
   MetaNetX MNXR102535

12. phosphofructokinase (r_0886), EC 2.7.1.11
   ATP + D-fructose 6-phosphate => ADP + D-fructose 1,6-bisphosphate + H+  (cytoplasm)
   Genes: PAPLA_01164
   Rhea 16109; MetaNetX MNXR102507

13. fructose-bisphosphatase (r_0449), EC 3.1.3.11
   D-fructose 1,6-bisphosphate + H2O => D-fructose 6-phosphate + phosphate  (cytoplasm)
   Genes: PAPLA_04632
   Rhea 11064; MetaNetX MNXR99465

14. phosphofructokinase (s7p) (r_0887), EC 2.7.1.11
   ATP + sedoheptulose 7-phosphate => ADP + H+ + sedoheptulose 1,7-bisphosphate  (cytoplasm)
   Genes: PAPLA_01164
   Rhea 31443; KEGG R01843; MetaNetX MNXR102510

15. phosphopentomutase (r_0907), EC 5.4.2.2, 5.4.2.7
   alpha-D-ribose 1-phosphate(2-) <=> ribose-5-phosphate  (cytoplasm)

16. ribulose 5-phosphate 3-epimerase (r_0984), EC 5.1.3.1
   D-ribulose 5-phosphate <=> D-xylulose 5-phosphate  (cytoplasm)
   Rhea 13677; KEGG R01529; MetaNetX MNXR104083

17. phosphoketolase (t_0081), EC 4.1.2.9
   D-xylulose 5-phosphate + phosphate => acetyl-phosphate + glyceraldehyde 3-phosphate + H2O  (cytoplasm)

18. phosphoglucomutase (r_0888), EC 5.4.2.2
   D-glucose 6-phosphate <=> D-glucose 1-phosphate  (cytoplasm)